MNXR183664: holo-[acyl-carrier-protein] synthase

Reaction: adenosine 3',5'-bisphosphate (MNXM1103458) + ACP (MNXM740696) = CoA (MNXM727276) + Myosin light chain (MNXM96087)
Not balanced or not checked.
Compounds:
- adenosine 3',5'-bisphosphate (MNXM1103458; chebi:58343), C10H11N5O10P2, charge -4, SMILES NC1=NC=NC2=C1N=CN2[C@@H]1O[C@H](COP(=O)([O-])[O-])[C@@H](OP(=O)([O-])[O-])[C@H]1O
- ACP (MNXM740696; seedM:cpd11493)
- CoA (MNXM727276; chebi:57287), C21H32N7O16P3S, charge -4, SMILES CC(C)(COP(=O)([O-])OP(=O)([O-])OC[C@H]1O[C@@H](N2C=NC3=C2N=CN=C3N)[C@H](O)[C@@H]1OP(=O)([O-])[O-])[C@@H](O)C(=O)NCCC(=O)NCCS
- Myosin light chain (MNXM96087; keggC:C01003), C4H6N2O3*2, charge 0, SMILES [*]NC(=O)[C@H](CO)NC([*])=O
EC numbers: 2.7.8.7 (holo-[acyl-carrier-protein] synthase)

The same reaction in each source database:
- ModelSEED rxn40782: CoA + Myosin light chain = Adenosine 3-5-bisphosphate + H+ + ACP
